Voltage-dependent calcium channel subunit alpha-2/delta-1 (gene CACNA2D1, UniProt P54289, HMDBP07484, locus 7q21-q22); also called Voltage-dependent calcium channel subunit alpha-2-1, Voltage-dependent calcium channel subunit delta-1, Voltage-gated calcium channel subunit alpha-2/delta-1

Organism: Homo sapiens
Location: Membrane; Single-pass type I membrane protein (Potential)
General function: Involved in metal ion binding
Specific function: The alpha-2/delta subunit of voltage-dependent calcium channels regulates calcium current density and activation/inactivation kinetics of the calcium channel. Plays an important role in excitation-contraction coupling
Domains: VWA (PF00092), Cache_1 (PF02743), VGCC_alpha2 (PF08473), VWA_N (PF08399)

Associated metabolites:
Calcium; Gabapentin; Isradipine (PMID 17016423, 17139284, 11752352); Ibutilide (PMID 15926871, 9257085); Nisoldipine (PMID 11752352); Nicardipine (PMID 11752352); Felodipine (PMID 11752352, 10525060, 17475903); Nitrendipine (PMID 11752352); Nifedipine (PMID 16484345, 11752352); Cyclandelate (PMID 10659603); Nilvadipine (PMID 16484345, 11752352, 20933604)

Gene Ontology:
Component: cell part; membrane

References:
PMID 19159218, PMID 15489334, PMID 16335952, PMID 1309651, PMID 8107964